MNXR204647: reaction in the MetaNetX namespace

Reaction: Deoxyribose (MNXM731179) [side 1] = Deoxyribose (MNXM731179) [side 2]
Mass and charge balanced. Transport between compartments.
Compounds:
- Deoxyribose (MNXM731179; hmdb:HMDB0003224), C5H10O4, charge 0, SMILES OC[C@@H]1O[C@H](O)C[C@H]1O

The same reaction in each source database:
- VMH DRIBt: 2-deoxy-D-ribose [extracellular] => 2-deoxy-D-ribose [cytosol]
- VMH DRIBtex: 2-deoxy-D-ribose [extracellular] => 2-deoxy-D-ribose [periplasm]
- VMH DST_ANTIGENt: disialyl-T antigen [Golgi] => disialyl-T antigen [extracellular]
- VMH DST_ANTIGENtex: disialyl-T antigen [extracellular] => disialyl-T antigen [periplasm]
- VMH HMR_4955: disialyl-T antigen [Golgi] => disialyl-T antigen [cytosol]
- VMH HMR_7173: disialyl-T antigen [cytosol] => disialyl-T antigen [extracellular]
